Caption: Cell-adhesion-dependent β-catenin signalling. We propose that the state of adhesion controls specific phosphorylation reactions. The simplest mechanism could involve increased/decreased accessibility to kinases and phosphatases depending on the degree of cadherin clustering. Under conditions of strong adhesion, β-catenin is stable—it is protected within the cadherin complex, both by the tight clustering of the cadherins, and by the recruitment of actin-binding proteins (ABPs) and actin filaments. When adhesion is loose or absent, cadherins are de-clustered and connections with the cytoskeleton are dissolved. The cadherin–β-catenin bond is then exposed to various regulators. Both cadherin and β-catenin undergo multiple modifications, in particular serine/threonine and tyrosine phosphorylation (pS and pY). Cadherin serine/threonine phosphorylation tends to stabilize its interaction with β-catenin, whilst phosphorylation of specific tyrosine residues destabilizes it []. Phosphorylation of β-catenin decreases its interaction with α-catenin, and perhaps also with cadherins []. Note that multiple regulators, including kinases and phosphatases, can directly associate with cadherin and β-catenin []. Endocytosis of the cadherin complex (not represented) is probably also implicated in β-catenin signalling []. The pool of β-catenin released from the cadherin complex could be biochemically marked by intramolecular interaction [], phosphorylation and interaction with other components. This activated β-catenin would signal more efficiently, either due to protection from degradation and rebinding to cadherins, increased nuclear transport, stronger binding to TCF or higher transactivation capabilities.
Paper: Looking beyond the Wnt pathway for the deep nature of β-catenin. François Fagotto. EMBO Rep. 2013 May;14(5):422-433. PMC3642384, Figure 3
Pathway figure: Cell-adhesion-dependent Beta-catenin signalling
